NFYA
Organism: Homo sapiens
Identifier: P23511
Protein name: Nuclear transcription factor Y subunit alpha

Regulation collected from pathway and interaction resources:
1. CCNA2+CDK2 complex activates NFYA [SPIKE; PMID 12857729, 15064732, 9218875]
2. CDK2 (Cyclin-dependent kinase 2) activates NFYA [HPRD, HPRD-phos, PhosphoPoint, PhosphoSite, SIGNOR, iPTMnet, phosphoELM; PMID 12857729, 18669648, 20068231]
3. TP53 (Cellular tumor antigen p53) inhibits NFYA [HINT, HPRD, SPIKE; PMID 15831478, 16959611, 17145710]
4. GLRX (Glutaredoxin-1) activates NFYA [SPIKE; PMID 19737086]
5. MYC (Myc proto-oncogene protein) inhibits NFYA [SPIKE, Wang; PMID 11282029]
6. RNF4 (E3 ubiquitin-protein ligase RNF4) activates NFYA [SIGNOR; PMID 15496512]
7. Signalling regulators without a cited paper, each activates NFYA: CIITA [KEGG, Wang]; RB1 [Cui2007, Wang]
8. Signalling regulators without a cited paper, each acts on NFYA: EP300 [iPTMnet]
9. Signalling regulators without a cited paper, each inhibits NFYA: TBPL2 [KEGG]
10. AR (Androgen receptor) regulates transcription of NFYA [HTRIdb; PMID 20610535]
11. CEBPA (CCAAT/enhancer-binding protein alpha) induces transcription of NFYA [ExTRI, PAZAR, RegNetwork, TRED, DoRothEA confidence A; PMID 15150264]
12. PANDA acts on NFYA [ncRDeathDB; PMID 23222637, 25719249]
13. Phosphorylation at Ser291 by CDK2 [HPRD, KEA; PMID 12857729]
14. Phosphorylation at Ser297 by CDK2 [HPRD, KEA; PMID 12857729, 18669648, 20068231]
15. Phosphorylation at Ser320 by CDK2 [HPRD, KEA, PhosphoSite, SIGNOR; PMID 12857729]
16. Phosphorylation at Ser326 by CDK2 [HPRD, KEA, PhosphoSite, SIGNOR, phosphoELM; PMID 12857729, 18669648, 20068231]
17. Binding partners, no direction known: APPBP2 [HPRD, IntAct, SPIKE; PMID 16189514, 19060904]; BRCA1 [HPRD, SPIKE; PMID 11777930, 16713569]; CEBPA [HPRD, InnateDB; PMID 15150264]; CSNK2A1 [HuRI, IntAct; PMID 25416956, 29892012]; HMGA1 [HPRD, SPIKE; PMID 9388234, 16189514]; JUN [BioGRID, HPRD; PMID 11903046]; LUC7L2 [HuRI, IntAct; PMID 25416956, 31515488]; NFYA [HPRD, NetPath; PMID 16959611, 8754798]; NFYB [BioGRID, CancerCellMap, Cui2007, HINT, HPRD, HuRI, IntAct, Lit-BM-17, NetPath, SPIKE, Wang; PMID 17098936, 8051128, 8754798, 15243141, 15831478, 16959611, 23332751, 31539186, 38470946, 25416956, 32296183, 12857729, 26496610, 17145710]; NFYC [Cui2007, HINT, HPRD, HuRI, IntAct, Lit-BM-17, NetPath, SPIKE, Wang; PMID 15243141, 23332751, 31539186, 33961781, 38470946, 20936779, 32296183, 12857729, 26186194, 8754798, 17145710]; POU2F1 [HINT, HPRD, HuRI, SPIKE; PMID 11777930, 16189514]; SREBF2 [SPIKE; PMID 20936779]; SRF [HPRD, Lit-BM-17; PMID 10571058]; SRSF1 [HPRD, IntAct, SPIKE; PMID 15243141, 17145710]; ZHX1 [HINT, HPRD, Lit-BM-17, SPIKE; PMID 10441475, 10571058, 16713569]; ZHX3 [HPRD, SPIKE; PMID 12659632, 16713569]

Intercellular roles and location: intracellular
NetPath pathways: Transforming growth factor beta (TGF-beta) receptor